Curated chemical-gene interactions, Comparative Toxicogenomics Database
Organism: organism not stated

The compound results in decreased activity of protein:
- ACHE (PMID 21237238)

Compound: oxamyl (MeSH C011960)
